A lipid-related gene of Saccharomyces cerevisiae S288c (LIPID MAPS Proteome Database).

EC Number: 1.1.1.116
Biophysicochemical Properties: Kinetic parameters: KM=0.78 mM for D-arabinose {ECO:0000269 PubMed:17097644};
Catalytic Activity: D-arabinose + NAD(+) = D-arabinono-1,4-lactone + NADH.
Similarity: Belongs to the aldo/keto reductase family. Aldo/keto reductase 2 subfamily. {ECO:0000305}.
BioCyc pathways: dehydro-D-arabinono-1,4-lactone biosynthesis
GO function: D-arabinose 1-dehydrogenase [NAD(P)+] activity (IDA)
GO process: dehydro-D-arabinono-1,4-lactone biosynthetic process (IMP)
GO component: FD-arabinose 1-dehydrogenase (NAD) activity (IEA)
Domains: Aldo/keto reductase; NADP-dependent oxidoreductase domain

The entry described above is ARA2, D-arabinose 1-dehydrogenase (NAD(P)(+)) ARA2 (Saccharomyces cerevisiae S288c).